Organism: Homo sapiens
EC: 2.1.1.-, 2.1.1.354
Specific function: Protein-lysine N-methyltransferase that methylates both histones and non-histone proteins. Specifically methylates histone H3 'Lys-4' (H3K4me) and dimethylates histone H3 'Lys-36' (H3K36me2). Has also methyltransferase activity toward non-histone proteins such as p53/TP53 and RB1. Monomethylates 'Lys-370' of p53/TP53, leading to decreased DNA-binding activity and subsequent transcriptional regulation activity of p53/TP53. Monomethylates 'Lys-860' of RB1/RB.

Reactions:
S-Adenosylmethionine + L-lysine-[histone] = S-Adenosylhomocysteine + N(6)-methyl-L-lysine-[histone] (experimental data)

Associated metabolites:
S-Adenosylmethionine; S-Adenosylhomocysteine

Gene Ontology:
Biological process: peptidyl-lysine dimethylation; peptidyl-lysine monomethylation; negative regulation of transcription from RNA polymerase II promoter; negative regulation of cell proliferation; transcription, DNA-dependent; regulation of DNA damage response, signal transduction by p53 class mediator
Cellular component: cytosol; nucleus
Molecular function: histone methyltransferase activity (H3-K36 specific); zinc ion binding; RNA polymerase II core binding; metal ion binding

Protein: N-lysine methyltransferase SMYD2 (gene SMYD2, UniProt Q9NRG4, HMDBP11961, locus 1q32.3); also called HSKM-B, Histone methyltransferase SMYD2, Lysine N-methyltransferase 3C, SET and MYND domain-containing protein 2